Glucosylceramide translocation via ATP10B in lysosomal membrane (Human)
GO-CAM causal activity model. Organism: Homo sapiens.
Gene products: ATP10B, CDC50A

Activities:
1. phosphatidylcholine flippase activity, enabled by phospholipid-translocating ATPase complex (made of ATP10B, CDC50A) [direct assay: PMID 32172343]
   beta-D-glucosyl-N-acylsphingosine (located in lumenal side of lysosomal membrane) => beta-D-glucosyl-N-acylsphingosine (located in cytoplasmic side of lysosomal membrane) [PMID 32172343]
   occurs in: lysosomal membrane [PMID 32172343]
   part of: lysosomal membrane organization [PMID 32172343]